MNXR131653: S-methyl-5'-thioadenosine phosphorylase

Reaction: 2-methyladenine (MNXM1100620) + 5-(methylsulfanyl)-alpha-D-ribose 1-phosphate (MNXM1363840) = 5'-Deoxy-5'-(methylthio)-2-methyladenosine (MNXM166494) + phosphate (MNXM9)
Not balanced or not checked.
Compounds:
- 2-methyladenine (MNXM1100620; metacycM:CPD-18323), C6H7N5, charge 0, SMILES CC1=NC2=C(N=CN2)C(N)=N1
- 5-(methylsulfanyl)-alpha-D-ribose 1-phosphate (MNXM1363840; chebi:58533), C6H11O7PS, charge -2, SMILES CSC[C@H]1O[C@H](OP(=O)([O-])[O-])[C@H](O)[C@@H]1O
- 5'-Deoxy-5'-(methylthio)-2-methyladenosine (MNXM166494; sabiorkM:28227)
- phosphate (MNXM9; chebi:43474), HO4P, charge -2, SMILES [H]OP(=O)([O-])[O-]
EC numbers: 2.4.2.28 (S-methyl-5'-thioadenosine phosphorylase)

The same reaction in each source database:
- SABIO-RK 12985: 5-Methylthio-D-ribose 1-phosphate + 2-Methyladenine = Phosphate + 5'-Deoxy-5'-(methylthio)-2-methyladenosine
